A lipid-related gene of Mus musculus (LIPID MAPS Proteome Database).

Similarity: Contains 2 C2 domains.
Similarity: Contains C2 domains.
GO function: calcium-dependent phospholipid binding (TAS); calcium ion binding (IDA); low-density lipoprotein particle receptor binding (ISO); phosphatidylinositol-4,5-bisphosphate binding (IEA); phosphatidylserine binding (IEA); transporter activity (IEA)
GO process: neurotransmitter secretion (IDA); positive regulation of calcium ion-dependent exocytosis (IEA); positive regulation of vesicle fusion (IEA); response to calcium ion (IEA); synaptic vesicle exocytosis (IMP); vesicle docking (IEA)
GO component: dense core granule (IEA); excitatory synapse (IEA); neuron projection (IDA); presynaptic membrane (IDA); secretory granule (IDA); SNARE complex (IEA); synaptic vesicle (IDA); synaptic vesicle membrane (IDA)
Domains: C2 domain; Synaptotagmin; Synaptotagmin 1

This is Syt1, synaptotagmin I (Mus musculus).